Caption: Schematic drawing of the possible signalling events that lead to increased root branching in arbuscular mycorrhizal (AM) plants. In the first stage of colonization, fungal exudates induce lateral root (LR) formation through the common Sym pathway (Medicago truncatula; ) and/or another as yet unknown pathway (Oryza sativa; ). Increased phosphate (Pi) uptake may change the root architecture through different, integrated mechanisms and probably plays a central role when colonization is established. MicroR399 increases in AM plants (); however, the PHR1–miRNA–PHO2 pathway has not been explored to any extent in relation to LR formation. The recently discovered Lotus japonicus Meristem and Arbuscular Mycorrhiza Induced (LjMAMI) transcription factor could link the AM symbiosis to Pi nutrition and branching (). The increased import of sugars into the AM roots and the flux towards the arbusculated cells, sustained by C/Pi exchange (high-affinity Monosaccharide Transporter 2, MST2/Pi transporter, PT4; ) could also favour LR induction and growth. Arbuscular mycorrhizal colonization and the resulting increased Pi tissue content act together with hormone homeostasis and signalling. An increased auxin and cytokinin (CK) concentration and reduction in strigolactones (SLs) and ethylene (ET) generally have been found in both AM and Pi-sufficient plants, in relation to Pi-starved, non-colonized, plants (see text). A dominant role for auxin on SL and ET signalling in AM root morphogenesis is thus suspected, with CKs probably being involved in the reduction of the root:shoot ratio, which generally occurs following AM colonization and high Pi nutrition.
Paper: Regulation of root morphogenesis in arbuscular mycorrhizae: what role do fungal exudates, phosphate, sugars and hormones play in lateral root formation?. Anna Fusconi. Ann Bot. 2014 Jan;113(1):19-33. PMC3864729, F1
Pathway figure: Schematic drawing of the possible signalling events that lead to increased root branching in arbuscular mycorrhizal (AM) plants
